Curcumin-Protected PC12 Cells Against Glutamate-Induced Oxidative Toxicity.
Curcumin-Protected PC12 Cells Against Glutamate-Induced Oxidative Toxicity. Chi-Huang Chang, et al. Food Technol Biotechnol. 2014 Dec;52(4):468-478. PMC5079148, F6

Summarized biological effects of curcumin in rescuing the PC12 cell apoptosis induced by glutamate: curcumin protective activity against glutamate-induced injury through two pathways: the GSH-dependent NO-ROS pathway and the mitochondria-dependent NO-ROS pathway, which actually involves the enhancing of GPX cycle (reaction 1 and 2) to restore the reduced glutathione, increasing the antioxidant defensive capability, and protecting the mitochondrial damages by inhibiting calcium ion influx (reaction 3) and subsequent cyt c release (reaction 4), the NO production (reaction 5), downregulating the Ca2+-induced complex I inhibition (reaction 6), the ratio Bax/Bcl-2 (reaction 10) and cleaved caspase-3 (reaction 11) to avoid apoptosis. In parallel with this, curcumin alleviated the NO- -ROS-caspase-independent pathway (reaction 5→14→15→16) and oxidative lipid peroxidation (reaction 20→21→12→(13)→22→23→24) to protect PC12 cells from apoptosis. CAT=catalase, Cur= curcumin, Cyt c=cytochrome c, l-glu=l-glutamate, GSH=glutathione, GPX=glutathione peroxidase, GR=glutathione reductase, GSSG=oxidized glutathione, MDA=malondialdehyde, NOS=nitric oxide synthase, NO=nitric oxide, PT pore=permeability transition pore, ROS=reactive oxygen species, SOD=superoxide dismutase
